KRT7 (keratin 7)
Signalling relations curated in SPIKE. Organism: Homo sapiens.

Upstream: MIR30A inhibits (-) KRT7. Real-Time RT-PCR [Ichimi 2009, PMID 19378336]
Upstream: MIR145 inhibits (-) KRT7. Western blot [Ichimi 2009, PMID 19378336]
Interacts with: KRT5 (IP) [PMID 16339411]; HSPA1A (IP) [PMID 16713569]; GRB2 (Y2H) [PMID 12577067, 17145710]